# prd (paired)

Organism: Drosophila melanogaster
Source: DroID transcription factor to gene interactions

Targets from modENCODE-24-JAN-11 (928):
oc, RapGAP1, Galphai, wake, flw, Akt, Vps8, laza, Ama, trn, e(r), Pgant4, RhoGAP18B, CG34266, uzip, Snx27, run, alphaTub84B, CG8788, CG6966, Nhe3, Smg5, mri, Pyroxd1, CoRest,
Con, CG43980, Prp4k, INPP5E, CG34179, Prp39, TyrRS, CG13398, CG13217, RNF220, CG14491, RasGAP1, CG7320, tna, MESR3, Nprl3, CG33229, emc, hbn, CG33233, CG31224, CG32983, Ude, Brd, Fkbp12,
nvy, hth, Zmynd8, CheA84a, CG14210, Tom, ND-MNLL, Ip6k, danr, trbl, CG15717, CG7420, upd1, Grip91, Mon1, dpr16, CG32313, Ect3, sfl, CG3655, slmo, Rtnl1, Dora, CG16959, loaf,
Psc, sv, ThrRS, Zip99C, mtd, Inx2, CG31141, Pino, CG3638, alpha-Man-Ia, sna, aop, Dtg, CG43759, CycE, goe, CG33217, Doc3, Tes, CG2812, CG3792, Trf4-1, FBgn0004364, glec, FBgn0001981,
disco, caup, l(3)neo38, FBgn0031842, Pcyt1, grnd, Lamtor2, RhoGEF2, Hmbs, rdgA, mTerf3, Atg16, Ubx, Psa, Su(z)2, Pex19, ph-d, CG4325, CG1354, Kdm4A, cm, atos, DhpD, Karybeta3, CG5292,
sano, CG13284, pros, CG42481, E(bx), CDase, Prx6b, Poxm, Ms, zld, CG6044, Incenp, AstA-R2, Tg, dock, CG7655, Abl, fry, Rpn12R, FBgn0005630, Pgcl, Inx7, E(spl)m5-HLH, ZnT41F, FBgn0262735,
SCAR, pum, mir-1000, CG5104, Rh5, CG34210, CG13895, BobA, Sema1a, Mms19, CG1317, CG1750, FBgn0003328, CG17068, fray, Nrt, sd, CG4278, CG13484, CG5235, gish, CG14668, CG11825, CG13676, eIF4A,
CG6153, nerfin-1, TTLL1B, gro, stet, CG33155, mat, ms(3)K81, CG6244, hng1, FBgn0034133, CG12420, side-VII, upSET, vib, bun, ebd2, tal-2A, mgl, mAcon1, Fsn, Rac2, Ent1, CG5002, CG2924,
bon, CG15480, ftz, Mtpbeta, CG43693, Hmgcr, tok, FBgn0250876, gprs, NKAIN, S, p115, CG34228, Tao, Pex11c, Gmd, for, CG14036, CG31710, CG32638, Vps2, CG34150, CG14506, l(3)05822, CG8155,
tsh, tin, Daao2, E(spl)m8-HLH, CG8112, FBgn0086901, CG16815, Nup50, dysf, Atet, CG4382, E(spl)m4-BFM, CG12239, CG18540, bocks, Dis3l2, Brf, ABCB7, pths, velo, kni, ind, Fer2LCH, CG3505, CR30279,
mthl14, CG15628, Dp, Ten-m, mael, Hipk, CG12402, Akap200, Doc1, wntD, CG3156, corn, koi, Stat92E, CG7694, Pdk1, chn, CG31522, CG33230, CG13926, gcm2, Dscam1, CG3061, Br140, CG33772,
mir-8, Antp, dpp, mirr, bwa, Kr, CG14286, Nuak, GalT1, Ifrd1, Lap1, CG34409, Krn, pita, CG5112, drl, tey, Mhcl, mir-bft, Itpr, CG30047, mir-184, Tsp42Ea, Glut4EF, Qsox1,
Hydr1, PH4alphaEFB, CG3942, CG5500, miple2, ImpL2, ast, ac, CG10479, wdn, Tim17b2, Hus1-like, sca, corto, CG31635, Abd-B, CG13630, Kul, pad, CG13427, FipoQ, Ir68a, Pp2A-29B, jigr1, FBgn0033359,
Ptx1, btsz, Hacd1, Zasp52, Mgat2, CG15482, lin-28, CG5191, Orct2, bur, SF2, ITP, Pak3, chrb, CG9483, D2hgdh, RhoGEF3, CG12341, TTLL4B, CtsB, exex, CG11123, CG13623, CG17672, Nup98-96,
Hsf, hkb, RpS14b, Kat60, CG18659, Mtpalpha, smal, Tango6, FBgn0034967, CG4042, Dhod, otk2, opa, cic, lab, CG13921, Ppa, CG8312, pyd, FBgn0000497, CG33679, rib, DCP2, peb, pnut,
Amph, lbe, comm, FBgn0004009, His4r, l(3)L1231, ras, sloth2, Elba2, qkr54B, Lnk, hry, Ubi-p5E, CG1598, Cul5, pkaap, CG15283, p23, Pcl, Csp, Agpat4, CG31064, SoxN, alt, Rab19,
cue, Vps28, Trx2, cad, Ptp4E, BTBD9, eIF3h, wech, CG7484, CG30403, flfl, amn, sim, sut1, G6P, CG2201, CG9168, pio, CG31301, wb, crc, Ih, dally, CG12112, Usp8,
sds22, thoc7, tll, noc, CG2211, pdm2, GstD11, Ptpmeg2, CG33158, Arpc3A, Cypl, Lk6, CG34256, Nup205, Mabi, CG4768, Sms, atl, robo2, Tm1, coro, gsb-n, CG4702, Trl, toc,
CG34224, Nek2, CG34038, Gsc, en, scyl, erm, CG14647, CG9853, Smu1, Mob4, Kaz-m1, Coop, hh, dbr, nocte, CG11151, Glyat, zen, SKIP, CG6398, Patsas, comm2, Rpn9, FBgn0262511,
jar, Ocho, mahe, Cyp4d20, Ent2, Doc2, Ndfip, insv, sas, CG14891, Rga, CG15599, spi, lncRNA:CR34044, srp, Rbfox1, C15, CG18273, tld, His3.3A, Smyd4-1, amd, Surf4, Cdc37, CG15269,
Pus1, CycT, Mondo, Trxr1, mbc, CG10035, CG9171, Nup44A, siz, Naa20A, Asap, NimC4, Rm62, eIF2D, Arf6, Oatp74D, al, CG17002, Vha16-1, kibra, CG15696, sloth1, Ubr3, Wsck, CG8993,
eIF2A, zf30C, Fbxl7, Mcm10, seq, Sin3A, CG2865, SecS, RpL8, CG7884, Df31, CG10747, ham, fkh, pbl, SdhAL, tup, tara, Tmtc4, Fur1, garz, tkv, CG9837, CG17300, bel,
otk, dac, vig, Nadk1a, CG3529, sni, CG1265, CG12730, Flo2, IPIP, srw, parvin, ifc, lbl, lncRNA:CR42862, drm, TfAP-2, trh, mir-315, Sema2a, brat, dan, mRpL53, IFT46, emp,
vg, CG13465, salm, spn-F, RhoGAPp190, Isha, CG3448, ORMDL, pst, CG45263, Svil, lz, Fer1HCH, cnn, Gyc32E, O-fut2, Frl, fax, rt, nsl1, wda, Trs33, CG31223, CG11018, msn,
pes, E(spl)malpha-BFM, Ref2, Rb97D, zfh1, FBgn0003887, CG32982, Top1, CG16717, ASPP, pnr, Trmt6, axo, Bacc, CG34117, yellow-e3, mim, Nak, slp2, CG13096, CG5194, mRpS2, sigmar, Ser, CycA,
dnk, Hmgs, salr, kra, MKP-4, E(spl)m7-HLH, Cpr56F, akirin, CG4766, tou, fus, CG30016, slp1, Atu, nclb, Dlc90F, Hrb27C, lncRNA:CR30055, E(spl)mgamma-HLH, CG14767, amos, odd, olf413, Dhpr, Calr,
sdk, wuho, lig, p53, Corp, eIF3f2, alpha4GT1, MFS14, Best1, Pvf3, CG14492, drk, CG9003, HisRS, lili, Tpr2, CG2926, CG42637, Adss, CG17834, Gprk2, Sec61alpha, Toll-6, tutl, PolZ2,
mid, sba, Pgm1, Vsx2, Rx, CG6005, kis, CG17977, ced-6, HmgD, CG13982, CG14777, CG33262, CG5509, upd2, RpL18A, baf, CG14778, Pde8, unc-4, CG10283, Ptr, CG33474, prd, sens-2,
Sys1, CG13102, CG8841, D, Sap47, tap, vvl, Amun, MESR4, grn, mfas, CG13216, kmr, CTCF, b, HLH54F, E(spl)m3-HLH, MFS16, chic, hyx, ph-p, cact, Gyc76C, CG7222, mir-10,
Awh, alc, Top3beta, sad, blot, ghi, kay, Hph, mod(mdg4), CG7943, Poxn, ey, Exo84, CG3719, CG34376, Pnn, PAN3, senju, dve, CG7611, psq, CG3829, Idh3a, link, vri,
FBgn0000556, Dr, CG32813, Diap1, l(3)73Ah, CG15922, Fife, Urod, Lrch, Atg8a, osa, elav, SMSr, ktub, Rab2, Cka, Bicra, ato, CstF64, FBgn0265434, CG16813, neur, PNPase, tal-AA, CG12986,
fwd, CG12581, crp, Sec63, pico, Skp2, CG8814, Golgin97, sick, Sp1, Pitslre, sta, CG1316, mib1, CG34133, spo, Tollo, tal-1A, CG3097, Optix, ClC-c, HDAC1, tex, mir-14, CG14427,
CG13428, mars, CG2224, milt, sr, out, CG30015, sll, beat-Ia, Uba1, Vps33B, CG34288, CG8272, CG14561, CG14111, kdn, Fpps, l(2)dtl, Picot, mbt, H15, Src64B, CG7889, Phs, CG17377,
mira, Daxx, ena, ems, CG10587, Tsp39D, ss, Pfdn6, CG30120, sn, lost, Cyp1, CG5346, Sh3beta, alphaSnap, Rcd-1r, HnRNP-K, nkd, Act57B, kn, CG1418, dlt, CG45105, lilli, CG14478,
CG6424, shn, l(2)k01209, Prp40, Gp150, Dll, CG2909, SNCF, vnd, woc, amrt, CG11791, Su(z)12, ClC-a, Traf4, CG12896, AGO1, put, bin3, heph, yl, CG30159, Rift, CG1910, lov,
NTPase, snz, Rab10, l(1)sc, nero, Dfd, ago, htl, RpS28a, rdx, CREG, ana1, Egfr, wapl, CG11275, DIP-epsilon, bowl, Axn, CG3862, sob, ATPsynG, ck, Sardh, CCT4, stx,
PolA2, phtm, tal-3A, lncRNA:CR9162, Set, mav, CG2889, alpha-Spec, CG11037, fz2, jing, hb, Gba1b, vimar, RalGPS, Meltrin, Der-1, Phyhd1, lolal, gt, Cad74A, DCTN2-p50, Pdrg1, CG8520, FBgn0033466,
CG42336, p130CAS, HmgZ

Targets from modENCODE-24-JAN-11,REDfly-18-JAN-11 (2):
eve, gsb
